Organism: Homo sapiens

Receptors in cell-cell communication lists:
- HTR1A (5-hydroxytryptamine receptor 1A): listed by CellChatDB v2; 5-HT signalling; non-protein signaling; PMID 23328530
- HTR1B (5-hydroxytryptamine receptor 1B): listed by CellChatDB v2; 5-HT signalling; non-protein signaling; PMID 23328530
- HTR1D (5-hydroxytryptamine receptor 1D): listed by CellChatDB v2; 5-HT signalling; non-protein signaling; PMID 23328530
- HTR1E (5-hydroxytryptamine receptor 1E): listed by CellChatDB v2; 5-HT signalling; non-protein signaling; PMID 23328530
- HTR1F (5-hydroxytryptamine receptor 1F): listed by CellChatDB v2; 5-HT signalling; non-protein signaling; PMID 23328530
- HTR2A (5-hydroxytryptamine receptor 2A): listed by CellChatDB v2; 5-HT signalling; non-protein signaling; PMID 23328530
- HTR2B (5-hydroxytryptamine receptor 2B): listed by CellChatDB v2; 5-HT signalling; non-protein signaling; PMID 23328530
- HTR2C (5-hydroxytryptamine receptor 2C): listed by CellChatDB v2; 5-HT signalling; non-protein signaling; PMID 23328530
- HTR3A+HTR3B+HTR3C+HTR3D+HTR3E: listed by CellChatDB v2; 5-HT signalling; non-protein signaling; PMID 23328530
- HTR4 (5-hydroxytryptamine receptor 4): listed by CellChatDB v2; 5-HT signalling; non-protein signaling; PMID 23328530
- HTR5A (5-hydroxytryptamine receptor 5A): listed by CellChatDB v2; 5-HT signalling; non-protein signaling; PMID 23328530
- HTR6 (5-hydroxytryptamine receptor 6): listed by CellChatDB v2; 5-HT signalling; non-protein signaling; PMID 23328530
- HTR7 (5-hydroxytryptamine receptor 7): listed by CellChatDB v2; 5-HT signalling; non-protein signaling; PMID 23328530

Ligand: TPH2+SLC18A1